Regulator: hsa-miR-202-5p
Type: microRNA
Organism: Homo sapiens
Identifier: URS00003D8730_9606

Targets:
- hsa-miR-202-5p (microRNA) represses the expression of LRP6 by post transcriptional regulation. PMID 24704686